A compound

## Properties
Formula: C6H10N2O6S
Exact mass: 238.0260
Mol weight: 238.22

## Pathways
Monobactam biosynthesis (map00261)

The compound described above: SQ 26180
KEGG compound C16842

## Cross-references
PubChem: 96023366
ChEBI: 80766
J-GLOBAL: J39.232D
